Copper Sulfate
Solea senegalensis, Comparative Toxicogenomics Database, MeSH D019327

Copper Sulfate results in increased expression of mRNA:
- ARF5, C7, COPB1, COPE, GIT2, HSPA4B, NARS1, PSMA1, PSMA7, PSMB1, PSMC5, PSMD3, PTGES3A, SEC22BB, SNU13B, TMED7 (PMID 19264136)
- NDUFA4A, SQSTM1 (PMID 19070373)

Copper Sulfate results in decreased expression of mRNA:
- CPA1 (PMID 19264136)
